Reaction: H2O + Chitosan <-> Chitosan + D-Glucosaminide (SABIO-RK)

Bacillus sp.: chitosanase (EC 3.2.1.132). Source: Characterization and kinetics of 45 kDa chitosanase from Bacillus sp. P16 (PMID 14519970).
  Chitosan + H2O => Chitosan + D-Glucosaminide; rate law Michaelis-Menten; pH 5.5, 37 °C; kcat/Km(Chitosan) 650 l g^-1 s^-1, Km(Chitosan) 0.52 mg/ml, kcat 340 s^-1, Vmax 0.00771 mol s^-1 g^-1
Streptomyces sp.: chitosanase (EC 3.2.1.132), csn (P33665). Source: Site-directed mutagenesis of evolutionary conserved carboxylic amino acids in the chitosanase from Streptomyces sp. N174 reveals two residues essential for catalysis (PMID 8537367).
  Chitosan + H2O => Chitosan + D-Glucosaminide; recombinant; pH 5.5, 37 °C; concentration(Chitosan) 0.02 to 0.8 mg/ml, concentration(unknown compound) 1.2e-06 M, kcat 12.12 s^-1, Km(Chitosan) 0.0293 ± 0.002 mg/ml, kcat/Km(Chitosan) 413.3 l g^-1 s^-1
  H2O + Chitosan => Chitosan + D-Glucosaminide
  H2O + Chitosan => D-Glucosaminide + Chitosan
  Chitosan + H2O => D-Glucosaminide + Chitosan